EC 5.3.99.3: prostaglandin-E synthase (BRENDA) (part 3 of 7)
Reaction: (13E)-(15S)-15-hydroxy-9-oxoprosta-10,13-dienoate = (13E)-(15S)-15-hydroxy-9-oxoprosta-11,13-dienoate

Inoue, W.; Somay, G.; Poole, S.; Luheshi, G.N. Immune-to-brain signaling and central prostaglandin E2 synthesis in fasted rats with altered lipopolysaccharide-induced fever (2008), Am. J. Physiol. Regul. Integr. Comp. Physiol., 295, R133-R143.
Organisms: Rattus norvegicus
Protein: adult female Sprague-Dawley rat
Natural substrates and products: (5Z,13E)-(15S)-9alpha,11alpha-epidioxy-15-hydroxyprosta-5,13-dienoate -> (5Z,13E)-(15S)-11alpha,15-dihydroxy-9-oxoprosta-5,13-dienoate
Activators (+): lipopolysaccharide significantly increases the mRNA level of mPGES-1
Localisation: membrane; microsome
Source tissue: brain; hypothalamus
Names used: microsomal PGE synthase-1; mPGES-1

Hetu, P.O.; Ouellet, M.; Falgueyret, J.P.; Ramachandran, C.; Robichaud, J.; Zamboni, R.; Riendeau, D. Photo-crosslinking of proteins in intact cells reveals a dimeric structure of cyclooxygenase-2 and an inhibitor-sensitive oligomeric structure of microsomal prostaglandin E2 synthase-1 (2008), Arch. Biochem. Biophys., 477, 155-162.
Organisms: Homo sapiens
Natural substrates and products: (5Z,13E)-(15S)-9alpha,11alpha-epidioxy-15-hydroxyprosta-5,13-dienoate -> (5Z,13E)-(15S)-11alpha,15-dihydroxy-9-oxoprosta-5,13-dienoate
Inhibitors (-): MF63
Localisation: microsome
Source tissue: A-549 cell
Subunits: oligomer
Molecular weight: 17000 Da (monomer, determined by SDS-PAGE and Western blot analysis); 33000 Da (dimer, determined by SDS-PAGE and Western blot analysis, crosslinked subunits); 45000 Da (trimer, determined by SDS-PAGE and Western blot analysis, crosslinked subunits)
Names used: microsomal prostaglandin E2 synthase-1; mPGES-1

Watanabe, K.; Ito, S.; Yamamoto, S. Studies on membrane-associated prostaglandin E synthase-2 with reference to production of 12L-hydroxy-5,8,10-heptadecatrienoic acid (HHT) (2008), Biochem. Biophys. Res. Commun., 367, 782-786.
Organisms: Bos taurus
Natural substrates and products: (5Z,13E)-(15S)-9alpha,11alpha-epidioxy-15-hydroxyprosta-5,13-dienoate -> (5Z,13E)-(15S)-11alpha,15-dihydroxy-9-oxoprosta-5,13-dienoate
Activators (+): dihydrolipoic acid; dithiothreitol; glutathione
Localisation: membrane; microsome
Source tissue: heart
pH optimum: 6.5 (enzyme assay)
Temperature range: 50 °C (PGE synthase activity is completely lost at 50°C for 5 min)
Names used: mPGE synthase-2; prostaglandin E synthase-2

Aquino, M.; Guerrero, M.D.; Bruno, I.; Terencio, M.C.; Paya, M.; Riccio, R. Development of a second generation of inhibitors of microsomal prostaglandin E synthase 1 expression bearing the gamma-hydroxybutenolide scaffold (2008), Bioorg. Med. Chem., 16, 9056-9064.
Organisms: Mus musculus
Protein: Ptges (Q9JM51)
Natural substrates and products: (5Z,13E)-(15S)-9alpha,11alpha-epidioxy-15-hydroxyprosta-5,13-dienoate -> (5Z,13E)-(15S)-11alpha,15-dihydroxy-9-oxoprosta-5,13-dienoate
Inhibitors (-): 3,4-bis-(3-benzo[b]thiophen-3-yl-phenyl)-5-hydroxy-5H-furan-2-one; 3-bromo-4-(4'-butyl-biphenyl-4-yl)-5-hydroxy-5H-furan-2-one; 3-bromo-5-hydroxy-4-[1,1':4',1'']terphenyl-4-yl-5H-furan-2-one; 4-(4'-butyl-biphenyl-4-yl)-3-(4-butyl-phenyl)-5-hydroxy-5H-furan-2-one; 5-hydroxy-3-naphthalen-2-yl-4-(3-naphthalen-2-yl-phenyl)-5H-furan-2-one; benzothiophene gamma-hydroxybutenolide
IC50: 0.00084 mM for 5-hydroxy-3-naphthalen-2-yl-4-(3-naphthalen-2-yl-phenyl)-5H-furan-2-one; 0.0018 mM for benzothiophene gamma-hydroxybutenolide; 0.00224 mM for 3-bromo-4-(4'-butyl-biphenyl-4-yl)-5-hydroxy-5H-furan-2-one; 0.00323 mM for 3,4-bis-(3-benzo[b]thiophen-3-yl-phenyl)-5-hydroxy-5H-furan-2-one; 0.00361 mM for 3-bromo-5-hydroxy-4-[1,1':4',1'']terphenyl-4-yl-5H-furan-2-one; 0.00459 mM for 4-(4'-butyl-biphenyl-4-yl)-3-(4-butyl-phenyl)-5-hydroxy-5H-furan-2-one
Localisation: membrane; microsome
Source tissue: RAW-264.7 cell
Names used: microsomal prostaglandin E synthase 1; mPGES-1

Kim, W.I.; Choi, K.A.; Do, H.S.; Yu, Y.G. Expression and purification of human mPGES-1 in E. coli and identification of inhibitory compounds from a drug-library (2008), BMB Rep., 41, 808-813.
Organisms: Homo sapiens
Natural substrates and products: (5Z,13E)-(15S)-9alpha,11alpha-epidioxy-15-hydroxyprosta-5,13-dienoate -> (5Z,13E)-(15S)-11alpha,15-dihydroxy-9-oxoprosta-5,13-dienoate
Inhibitors (-): dyphylline; Oxacillin
IC50: 0.11 mM for Oxacillin; 0.23 mM for dyphylline
KM: 0.0024 mM for (5Z,13E)-(15S)-9alpha,11alpha-epidioxy-15-hydroxyprosta-5,13-dienoate
Localisation: membrane
Subunits: trimer (trimeric state characterized by chemical cross-linking with glutaraldehyde)
Molecular weight: 18800 Da (determined by SDS-PAGE and Western Blot analysis); 19000 Da (calculated, His-tagged mPGES-1); 57000 Da (trimer, determined by SDS-PAGE and Western Blot analysis)
Temperature optimum: 20 °C (activity assay at room temperature)
Cloning: into the TA vector and subsequently into pET-28a for expression in various Escherichia coli strains, the expression rate is enhanced by modifying the utility of specific codons
Purification: using a Ni-NTA and a Mono Q-Sepharose column
Application: medicine (the selective inhibition of mPGES-1 generates anti-inflammatory effects without unwanted side effects involving homeostasis)
Names used: microsomal prostaglandin E synthase-1; mPGES-1

Takasu, S.; Tsukamoto, T.; Cao, X.Y.; Toyoda, T.; Hirata, A.; Ban, H.; Yamamoto, M.; Sakai, H.; Yanai, T.; Masegi, T.; Oshima, M.; Tatematsu, M. Roles of cyclooxygenase-2 and microsomal prostaglandin E synthase-1 expression and beta-catenin activation in gastric carcinogenesis in N-methyl-N-nitrosourea-treated K19-C2mE transgenic mice (2008), Cancer Sci., 99, 2356-2364.
Organisms: Mus musculus
Natural substrates and products: (5Z,13E)-(15S)-9alpha,11alpha-epidioxy-15-hydroxyprosta-5,13-dienoate -> (5Z,13E)-(15S)-11alpha,15-dihydroxy-9-oxoprosta-5,13-dienoate
Source tissue: gastric mucosa
Application: medicine (induction of various inflammatory cytokines in addition to overexpression of COX-2 and mPGES-1 could be risk factors of gastric carcinogenesis and may serve as a better gastric carcinogenesis model)
Names used: microsomal prostaglandin E synthase-1; mPGES-1

Bogan, R.L.; Murphy, M.J.; Stouffer, R.L.; Hennebold, J.D. Prostaglandin synthesis, metabolism, and signaling potential in the rhesus macaque corpus luteum throughout the luteal phase of the menstrual cycle (2008), Endocrinology, 149, 5861-5871.
Organisms: Macaca mulatta
Protein: rhesus monkey
Natural substrates and products: (5Z,13E)-(15S)-9alpha,11alpha-epidioxy-15-hydroxyprosta-5,13-dienoate -> (5Z,13E)-(15S)-11alpha,15-dihydroxy-9-oxoprosta-5,13-dienoate
Source tissue: corpus luteum
Molecular weight: 16000 Da (determined by SDS-PAGE and Western Blot analysis)
Names used: microsomal PGE2 synthase-1; PTGES

Frasor, J.; Weaver, A.E.; Pradhan, M.; Mehta, K. Synergistic up-regulation of prostaglandin E synthase expression in breast cancer cells by 17beta-estradiol and proinflammatory cytokines (2008), Endocrinology, 149, 6272-6279.
Organisms: Homo sapiens
Natural substrates and products: (5Z,13E)-(15S)-9alpha,11alpha-epidioxy-15-hydroxyprosta-5,13-dienoate -> (5Z,13E)-(15S)-11alpha,15-dihydroxy-9-oxoprosta-5,13-dienoate
Activators (+): 17beta-estradiol (up-regulates PTGES mRNA and protein level); interleukin-1beta; TNFalpha
Source tissue: MCF-7 cell; MDA-MB-231 cell; T-47D cell
Application: medicine (17beta-estradiol and proinflammatory cytokines can act together to up-regulate PTGES, the finding supports a model whereby estrogens and inflammatory factors orchestrate a complex network of cross talk and feedback mechanisms that can contribute to hormone-dependent breast tumor growth and progression)
Names used: microsomal prostaglandin E synthase-1; Prostaglandin E synthase; PTGES

Jia, Z.; Guo, X.; Zhang, H.; Wang, M.H.; Dong, Z.; Yang, T. Microsomal prostaglandin synthase-1-derived prostaglandin E2 protects against angiotensin II-induced hypertension via inhibition of oxidative stress (2008), Hypertension, 52, 952-959.
Organisms: Mus musculus
Natural substrates and products: (5Z,13E)-(15S)-9alpha,11alpha-epidioxy-15-hydroxyprosta-5,13-dienoate -> (5Z,13E)-(15S)-11alpha,15-dihydroxy-9-oxoprosta-5,13-dienoate
Activators (+): angiotensin II (angiotension II infusion induces mRNA expression of mPGES-1, mPGES-2 and cytosolic PGE synthase)
Localisation: membrane; microsome
Source tissue: vascular cell
Application: medicine (mPGES-1 is a potential target of anti-inflammatory drugs)
Names used: microsomal PG synthase-1; microsomal prostaglandin synthase-1; mPGES-1; prostaglandin synthase-1; prostaglandin-E synthase

Hammarberg, T.; Hamberg, M.; Wetterholm, A.; Hansson, H.; Samuelsson, B.; Haeggstroem, J.Z. Mutation of a critical arginine in microsomal prostaglandin E synthase-1 shifts the isomerase activity to a reductase activity that converts prostaglandin H2 into prostaglandin F2{alpha} (2009), J. Biol. Chem., 284, 301-305.
Organisms: Homo sapiens
Protein: PTGES (O14684)
Natural substrates and products: (5Z,13E)-(15S)-9alpha,11alpha-epidioxy-15-hydroxyprosta-5,13-dienoate -> (5Z,13E)-(15S)-11alpha,15-dihydroxy-9-oxoprosta-5,13-dienoate (PGH2; product: PGE2)
Substrates and products: (5Z,13E)-(15S)-9alpha,11alpha-epidioxy-15-hydroxyprosta-5,13-dienoate, PGH2, mutation R126A/Q creates a glutathione-dependent reductase which is able to convert prostaglandin H2 to prostaglandin F2alpha; product: (5Z,13E)-(15S)-9alpha,11alpha,15-trihydroxyprosta-5,13-dienoate, PGF2alpha
Cofactors: mutants R126A/Q possess glutathione-dependent reductase activity
Localisation: membrane; microsome
Variants: R126A (mutant, exhibits a glutathione-dependent reductase activity, which allows conversion of prostaglandin H2 into prostaglandin F2alpha); R126Q (mutant, exhibits a glutathione-dependent reductase activity, which allows conversion of prostaglandin H2 into prostaglandin F2alpha)
Molecular weight: 18000 Da (determined by SDS-PAGE and Western Blot analysis)
pH optimum: 7.4 (enzyme activity assay)
Temperature optimum: microsomal suspension is incubated on ice with PGH2, enzyme activity assay
Cloning: into the vector pPICZA for overexpression in Pichia pastoris cells
Purification: microsomes are prepared
Names used: microsomal prostaglandin E synthase type 1; microsomal prostaglandin E synthase-1; mPGES-1

Xing, L.; Kurumbail, R.G.; Frazier, R.B.; Davies, M.S.; Fujiwara, H.; Weinberg, R.A.; Gierse, J.K.; Caspers, N.; Carter, J.S.; McDonald, J.J.; Moore, W.M.; Vazquez, M.L. Homo-timeric structural model of human microsomal prostaglandin E synthase-1 and characterization of its substrate/inhibitor binding interactions (2009), J. Comput. Aided Mol. Des., 23, 13-24.
Organisms: Homo sapiens
Protein: PTGES (O14684)
Natural substrates and products: (5Z,13E)-(15S)-9alpha,11alpha-epidioxy-15-hydroxyprosta-5,13-dienoate -> (5Z,13E)-(15S)-11alpha,15-dihydroxy-9-oxoprosta-5,13-dienoate
Cofactors: glutathione
Localisation: membrane; microsome
Subunits: homotrimer
Molecular weight: 18000 Da (monomer)
Cloning: into the vector pET30 for expression in Escherichia coli BL21Star DE3 cells
Purification: using Ni-NTA affinity and size exclusion chromatography
Names used: microsomal prostaglandin E synthase-1; mPGES-1

Lee, I.Y.; Cho, W.; Kim, J.; Park, C.S.; Choe, J. Human follicular dendritic cells interact with T cells via expression and regulation of cyclooxygenases and prostaglandin E and I synthases (2008), J. Immunol., 180, 1390-1397.
Organisms: Homo sapiens
Natural substrates and products: (5Z,13E)-(15S)-9alpha,11alpha-epidioxy-15-hydroxyprosta-5,13-dienoate -> (5Z,13E)-(15S)-11alpha,15-dihydroxy-9-oxoprosta-5,13-dienoate
Activators (+): TNF-alpha; TNF-beta
Localisation: cytoplasm
Source tissue: dendritic cell (follicular dendritic cell); follicular dendritic cell line; tonsil
Molecular weight: 16000 Da (determined by SDS-PAGE and Western Blot analysis)
Names used: mPGES-1; PGE; Prostaglandin E synthase

Wang, M.; Song, W.L.; Cheng, Y.; Fitzgerald, G.A. Microsomal prostaglandin E synthase-1 inhibition in cardiovascular inflammatory disease (2008), J. Intern. Med., 263, 500-505.
Organisms: Mus musculus
Natural substrates and products: (5Z,13E)-(15S)-9alpha,11alpha-epidioxy-15-hydroxyprosta-5,13-dienoate -> (5Z,13E)-(15S)-11alpha,15-dihydroxy-9-oxoprosta-5,13-dienoate
Application: medicine (mPGES-1 inhibitors have therapeutic potential in syndromes of cardiovascular inflammation, cancer and perhaps neurodegenerative disease)
Names used: microsomal prostaglandin E synthase-1; mPGES-1

Friesen, R.W.; Mancini, J.A. Microsomal prostaglandin E2 synthase-1 (mPGES-1): a novel anti-inflammatory therapeutic target (2008), J. Med. Chem., 51, 4059-4067.
Organisms: Homo sapiens
Natural substrates and products: (5Z,13E)-(15S)-9alpha,11alpha-epidioxy-15-hydroxyprosta-5,13-dienoate -> (5Z,13E)-(15S)-11alpha,15-dihydroxy-9-oxoprosta-5,13-dienoate
Cofactors: glutathione
Activators (+): interleukin-1beta; LPS
Inhibitors (-): 15-deoxy-DELTA12,14-prostaglandin J2; 2-(2-chloro-6-fluorophenyl)-9-fluoro-3,6-dihydro-7H-benzo[h]imidazo[4,5-f]isoquinolin-7-one; 2-(6-chloro-1H-phenanthro[9,10-d]imidazol-2-yl)benzene-1,3-dicarbonitrile; 2-[6-(2-cyclopropylethoxy)-9-(3-hydroxy-3-methylbutyl)-1H-phenanthro[9,10-d]imidazol-2-yl]benzene-1,3-dicarbonitrile; 2-[6-bromo-9-(3-hydroxy-3-methylbut-1-yn-1-yl)-1H-phenanthro[9,10-d]imidazol-2-yl]benzene-1,3-dicarbonitrile; 2-[6-chloro-9-(3-hydroxy-3-methylbut-1-yn-1-yl)-1H-phenanthro[9,10-d]imidazol-2-yl]benzene-1,3-dicarbonitrile; 2-[6-chloro-9-(3-hydroxy-3-methylbutyl)-1H-phenanthro[9,10-d]imidazol-2-yl]benzene-1,3-dicarbonitrile; 3-(1-benzothiophen-2-yl)-2-bromo-5-hydroxycyclopent-2-en-1-one; 3-benzamidocarbazole; 3-[1-(4-chlorobenzyl)-5-(2-fluoro-5-methylbiphenyl-4-yl)-3-methyl-1H-indol-2-yl]-2,2-dimethylpropanoic acid; 3-[1-(4-chlorobenzyl)-5-(2-fluorobiphenyl-4-yl)-3-methyl-1H-indol-2-yl]-2,2-dimethylpropanoic acid; 3-[3-(benzylsulfanyl)-1-(4-chlorobenzyl)-5-[4-[(4-chloro-2-fluorophenyl)ethynyl]phenyl]-1H-indol-2-yl]-2,2-dimethylpropanoic acid; 4-(4-chlorobenzyl)-2,6-bis[4-(trifluoromethoxy)phenyl]-4H-thieno[3,2-b]pyrrole; 5-(4-cyclohexylphenyl)-1-[4-(1-methylethoxy)benzyl]-1H-indole-2-carboxylic acid; 5-(4-tert-butylphenyl)-1-[4-(1-methylethoxy)benzyl]-1H-indole-2-carboxylic acid; 5-(4-tert-butylphenyl)-3-[4-(1-methylethoxy)phenyl]-1-[4-[(1-methylethyl)amino]benzyl]-1H-indole-2-carboxylic acid; 7-hydroxy-N,N'-bis(2,4,6-trimethylphenyl)naphthalene-1,3-disulfonamide; acetaminophen; arachidonic acid; biarylimidazole; cysteinyl leukotriene LTC4; eicosapentaenoic acid; methyl 4-[6-bromo-2-(2-chloro-6-fluorophenyl)-1H-phenanthro[9,10-d]imidazol-9-yl]but-3-ynoate; MK-886; N-[4-chloro-3-(5-methyl-1,3-benzoxazol-2-yl)phenyl]-2-(trifluoromethyl)benzamide; NS-398; resveratrol; sulindac sulfide
IC50: 0.0000007 mM for 2-[6-chloro-9-(3-hydroxy-3-methylbutyl)-1H-phenanthro[9,10-d]imidazol-2-yl]benzene-1,3-dicarbonitrile; 0.0000008 mM for biarylimidazole; 0.0000009 mM for 2-[6-(2-cyclopropylethoxy)-9-(3-hydroxy-3-methylbutyl)-1H-phenanthro[9,10-d]imidazol-2-yl]benzene-1,3-dicarbonitrile; 0.0000009 mM for 2-[6-bromo-9-(3-hydroxy-3-methylbut-1-yn-1-yl)-1H-phenanthro[9,10-d]imidazol-2-yl]benzene-1,3-dicarbonitrile; 0.0000009 mM for 2-[6-chloro-9-(3-hydroxy-3-methylbut-1-yn-1-yl)-1H-phenanthro[9,10-d]imidazol-2-yl]benzene-1,3-dicarbonitrile; 0.000001 mM for 2-(6-chloro-1H-phenanthro[9,10-d]imidazol-2-yl)benzene-1,3-dicarbonitrile; 0.0000017 mM for methyl 4-[6-bromo-2-(2-chloro-6-fluorophenyl)-1H-phenanthro[9,10-d]imidazol-9-yl]but-3-ynoate; 0.00006 mM for 3-[3-(benzylsulfanyl)-1-(4-chlorobenzyl)-5-[4-[(4-chloro-2-fluorophenyl)ethynyl]phenyl]-1H-indol-2-yl]-2,2-dimethylpropanoic acid; 0.0003 mM for arachidonic acid; 0.0003 mM for eicosapentaenoic acid; 0.0003 mM for 15-deoxy-DELTA12,14-prostaglandin J2; 0.00039 mM for 4-(4-chlorobenzyl)-2,6-bis[4-(trifluoromethoxy)phenyl]-4H-thieno[3,2-b]pyrrole; 0.0011 mM for 7-hydroxy-N,N'-bis(2,4,6-trimethylphenyl)naphthalene-1,3-disulfonamide; 0.0012 mM for cysteinyl leukotriene LTC4; 0.0013 mM for N-[4-chloro-3-(5-methyl-1,3-benzoxazol-2-yl)phenyl]-2-(trifluoromethyl)benzamide; 0.0018 mM for 3-(1-benzothiophen-2-yl)-2-bromo-5-hydroxycyclopent-2-en-1-one; 0.002 mM for 3-benzamidocarbazole; 0.0032 mM for MK-886; 0.02 mM for NS-398; 0.044 mM for acetaminophen; 0.08 mM for sulindac sulfide
Source tissue: brain; heart; kidney; lung; seminal vesicle; spleen; stomach; testis
Application: medicine (mPGES-1 plays a role in atherosclerosis, stroke, inflammation, pain and fever)
Names used: microsomal prostaglandin E2 synthase-1; mPGES-1

Koeberle, A.; Zettl, H.; Greiner, C.; Wurglics, M.; Schubert-Zsilavecz, M.; Werz, O. Pirinixic acid derivatives as novel dual inhibitors of microsomal prostaglandin E2 synthase-1 and 5-lipoxygenase (2008), J. Med. Chem., 51, 8068-8076.
Organisms: Homo sapiens
Natural substrates and products: (5Z,13E)-(15S)-9alpha,11alpha-epidioxy-15-hydroxyprosta-5,13-dienoate -> (5Z,13E)-(15S)-11alpha,15-dihydroxy-9-oxoprosta-5,13-dienoate
Inhibitors (-): ([4-chloro-6-[(2,3-dimethylphenyl)amino]pyrimidin-2-yl]sulfanyl)(5,8-dihydronaphthalen-1-yl)acetic acid; 2-([4-chloro-6-[(2,3-dimethylphenyl)amino]pyrimidin-2-yl]sulfanyl)nonanoic acid; 2-([4-chloro-6-[(4'-cyanobiphenyl-4-yl)amino]pyrimidin-2-yl]sulfanyl)nonanoic acid; 2-([4-chloro-6-[(5-methoxy-2-methylbiphenyl-4-yl)amino]pyrimidin-2-yl]sulfanyl)nonanoic acid; 2-([4-[(biphenyl-4-ylmethyl)amino]-6-chloropyrimidin-2-yl]sulfanyl)nonanoic acid; 2-[(4-[[3,5-bis(2,2,2-trifluoroethoxy)phenyl]amino]-6-chloropyrimidin-2-yl)sulfanyl]nonanoic acid; 2-[[4-(biphenyl-4-ylamino)-6-chloropyrimidin-2-yl]sulfanyl]nonanoic acid; 3-[3-(tert-butylsulfanyl)-1-(4-chlorobenzyl)-5-(1-methylethyl)-1H-indol-2-yl]-2,2-dimethylpropanoic acid; ethyl 2-[[4-chloro-6-(quinolin-6-ylamino)pyrimidin-2-yl]sulfanyl]nonanoate
IC50: 0.0013 mM for 2-([4-[(biphenyl-4-ylmethyl)amino]-6-chloropyrimidin-2-yl]sulfanyl)nonanoic acid; 0.0016 mM for 2-[[4-(biphenyl-4-ylamino)-6-chloropyrimidin-2-yl]sulfanyl]nonanoic acid; 0.0017 mM for 2-([4-chloro-6-[(4'-cyanobiphenyl-4-yl)amino]pyrimidin-2-yl]sulfanyl)nonanoic acid; 0.0021 mM for 2-([4-chloro-6-[(5-methoxy-2-methylbiphenyl-4-yl)amino]pyrimidin-2-yl]sulfanyl)nonanoic acid; 0.0021 mM for 3-[3-(tert-butylsulfanyl)-1-(4-chlorobenzyl)-5-(1-methylethyl)-1H-indol-2-yl]-2,2-dimethylpropanoic acid; 0.0026 mM for 2-[(4-[[3,5-bis(2,2,2-trifluoroethoxy)phenyl]amino]-6-chloropyrimidin-2-yl)sulfanyl]nonanoic acid; 0.0039 mM for 2-([4-chloro-6-[(2,3-dimethylphenyl)amino]pyrimidin-2-yl]sulfanyl)nonanoic acid; 0.0051 mM for ([4-chloro-6-[(2,3-dimethylphenyl)amino]pyrimidin-2-yl]sulfanyl)(5,8-dihydronaphthalen-1-yl)acetic acid; 0.0056 mM for ethyl 2-[[4-chloro-6-(quinolin-6-ylamino)pyrimidin-2-yl]sulfanyl]nonanoate
Source tissue: A-549 cell
pH optimum: 7.4 (microsomal membranes are incubated with PGH2, enzyme activity assay)
Temperature optimum: 4 °C (microsomal membranes are incubated with PGH2, enzyme activity assay)
Application: medicine (mPGES-1 is a potential target for inhibitors, pathological conditions, such as inflammation, pain, fever, anorexia, atherosclerosis, stroke, and tumorigenesis are related to elevated levels of PGE2)
Names used: microsomal prostaglandin E2 synthase-1; mPGES-1

Kim, B.; Lee, J.H.; Yang, M.S.; Jou, I.; Joe, E.H. Retinoic acid enhances prostaglandin E2 production through increased expression of cyclooxygenase-2 and microsomal prostaglandin E synthase-1 in rat brain microglia (2008), J. Neurosci. Res., 86, 1353-1360.
Organisms: Rattus norvegicus
Protein: Sprague Dawley rat
Natural substrates and products: (5Z,13E)-(15S)-9alpha,11alpha-epidioxy-15-hydroxyprosta-5,13-dienoate -> (5Z,13E)-(15S)-11alpha,15-dihydroxy-9-oxoprosta-5,13-dienoate
Activators (+): all-trans retinoic acid (ATRA)
Source tissue: brain; microglia
Names used: microsomal prostaglandin E synthase-1; mPGES-1

Koeberle, A.; Siemoneit, U.; Buehring, U.; Northoff, H.; Laufer, S.; Albrecht, W.; Werz, O. Licofelone suppresses prostaglandin E2 formation by interference with the inducible microsomal prostaglandin E2 synthase-1 (2008), J. Pharmacol. Exp. Ther., 326, 975-982.
Organisms: Homo sapiens
Natural substrates and products: (5Z,13E)-(15S)-9alpha,11alpha-epidioxy-15-hydroxyprosta-5,13-dienoate -> (5Z,13E)-(15S)-11alpha,15-dihydroxy-9-oxoprosta-5,13-dienoate
Activators (+): interleukin-1beta
Inhibitors (-): 2-[6-(4-chlorophenyl)-2,2-dimethyl-7-phenyl-2,3-dihydro-1H-pyrrolizin-5-yl] acetic acid (licofelone, ML3000); 3-[1-(4-chlorobenzyl)-3-t-butyl-thio-5-isopropylindol-2-yl]-2,2-dimethylpropanoic acid (MK-886)
IC50: 0.002 mM for 3-[1-(4-chlorobenzyl)-3-t-butyl-thio-5-isopropylindol-2-yl]-2,2-dimethylpropanoic acid; 0.006 mM for 2-[6-(4-chlorophenyl)-2,2-dimethyl-7-phenyl-2,3-dihydro-1H-pyrrolizin-5-yl] acetic acid
Localisation: microsome
Source tissue: A-549 cell
pH optimum: 7.4 (microsomal membranes are incubated with PGH2, enzyme activity assay)
Temperature optimum: 4 °C (microsomal membranes are incubated with PGH2, enzyme activity assay)
Purification: microsomal membranes are prepared
Application: medicine (licofelone suppresses inflammatory PGE2 formation preferentially by inhibiting mPGES-1 at concentrations that do not affect COX-2)
Names used: microsomal PGE2 synthase; microsomal prostaglandin E2 synthase-1; mPGES-1

Hamza, A.; Abdulhameed, M.D.; Zhan, C.G. Understanding microscopic binding of human microsomal prostaglandin E synthase-1 with substrates and inhibitors by molecular modeling and dynamics simulation (2008), J. Phys. Chem. B, 112, 7320-7329.
Organisms: Homo sapiens
Protein: PTGES (O14684)
Natural substrates and products: (5Z,13E)-(15S)-9alpha,11alpha-epidioxy-15-hydroxyprosta-5,13-dienoate -> (5Z,13E)-(15S)-11alpha,15-dihydroxy-9-oxoprosta-5,13-dienoate
Cofactors: glutathione
Inhibitors (-): leukotriene C4; MK-886; NS-398; sulindac
IC50: 0.0016 mM for MK-886; 0.02 mM for NS-398; 0.08 mM for sulindac
Localisation: membrane
Subunits: trimer
Application: medicine (mPGES-1 is a promising target for the development of anti-inflammatory drugs)
Names used: microsomal prostaglandin E synthase-1; mPGES-1

Jegerschoeld, C.; Pawelzik, S.C.; Purhonen, P.; Bhakat, P.; Gheorghe, K.R.; Gyobu, N.; Mitsuoka, K.; Morgenstern, R.; Jakobsson, P.J.; Hebert, H. Structural basis for induced formation of the inflammatory mediator prostaglandin E2 (2008), Proc. Natl. Acad. Sci. USA, 105, 11110-11115.
Organisms: Homo sapiens
Protein: PTGES (O14684)
Natural substrates and products: (5Z,13E)-(15S)-9alpha,11alpha-epidioxy-15-hydroxyprosta-5,13-dienoate -> (5Z,13E)-(15S)-11alpha,15-dihydroxy-9-oxoprosta-5,13-dienoate
Cofactors: glutathione
Localisation: membrane
Variants: E66A (mutant, fraction of wild-type activity, 53%); E77A (mutant, no activity); H72A (mutant, fraction of wild-type activity, 32%); R110A (mutant, no activity); R110S (mutant, no activity); R67A (mutant, no activity); R70A (mutant, fraction of wild-type activity, 58%); R70A/Y117A (mutant, fraction of wild-type activity, 7%); R70S (mutant, full activity); Y117A (mutant, fraction of wild-type activity, 1%); Y117F (mutant, full activity); Y130I (mutant, fraction of wild-type activity, 15%)
Subunits: homotrimer
Crystal structure: the structure of human MPGES1 is determined in complex with the tripeptide gamma-L-glutamyl-L-cysteinyl-glycine, glutathione, at 3.5 A in-plane resolution using electron crystallography
Cloning: expression in Escherichia coli cells
Application: medicine (MPGES1 has been implicated in a number of human diseases or pathological conditions, such as rheumatoid arthritis, fever, and pain, and is therefore regarded as a primary target for development of novel antiinflammatory drugs)
Names used: microsomal prostaglandin E synthase-1; MPGES1

Sandee, D.; Sivanuntakorn, S.; Vichai, V.; Kramyu, J.; Kirtikara, K. Up-regulation of microsomal prostaglandin E synthase-1 in COX-1 and COX-2 knock-out mouse fibroblast cell lines (2009), Prostaglandins Other Lipid Mediat., 88, 111-116.
Organisms: Mus musculus
Natural substrates and products: (5Z,13E)-(15S)-9alpha,11alpha-epidioxy-15-hydroxyprosta-5,13-dienoate -> (5Z,13E)-(15S)-11alpha,15-dihydroxy-9-oxoprosta-5,13-dienoate
Activators (+): mPGES-1 expression is upregulated in COX-1 and COX-2 knock-out cells
Source tissue: fibroblast cell line
Application: medicine (mPGES-1 could be a potential therapeutic target of novel inhibitors for treatment of inflammatory diseases)
Names used: microsomal prostaglandin E synthase-1; mPGES-1

Jania, L.A.; Chandrasekharan, S.; Backlund, M.G.; Foley, N.A.; Snouwaert, J.; Wang, I.M.; Clark, P.; Audoly, L.P.; Koller, B.H. Microsomal prostaglandin E synthase-2 is not essential for in vivo prostaglandin E(2) biosynthesis (2009), Prostaglandins Other Lipid Mediat., 88, 73-81.
Organisms: Mus musculus
Natural substrates and products: (5Z,13E)-(15S)-9alpha,11alpha-epidioxy-15-hydroxyprosta-5,13-dienoate -> (5Z,13E)-(15S)-11alpha,15-dihydroxy-9-oxoprosta-5,13-dienoate
Localisation: membrane; microsome
Source tissue: brain; duodenum; heart; jejunum; kidney; lung; peritoneal macrophage; small intestine
Names used: microsomal prostaglandin E synthase-2; mPGES-2

Kamei, D.; Murakami, M.; Sasaki, Y.; Nakatani, Y.; Majima, M.; Ishikawa, Y.; Ishii, T.; Uematsu, S.; Akira, S.; Hara, S.; Kudo, I. Microsomal prostaglandin E synthase-1 in both cancer cells and hosts contributes to tumour growth, invasion and metastasis (2010), Biochem. J., 425, 361-371.
Organisms: Mus musculus
Substrates and products: Prostaglandin H2 -> Prostaglandin E2
Function: malfunction (small interfering RNA silencing of mPGES-1 in Lewis lung carcinoma cells decreases prostaglandin E2 synthesis markedly, accompanied by reduced cell proliferation, attenuated Matrigel invasiveness and increased extracellular matrix adhesion, while mPGES-1-overexpression shows increased proliferating and invasive capacities)
Localisation: microsome
Source tissue: Lewis lung carcinoma cell
Names used: microsomal prostaglandin E synthase-1; mPGES-1

Megias, J.; Guillen, M.I.; Clerigues, V.; Rojo, A.I.; Cuadrado, A.; Castejon, M.A.; Gomar, F.; Alcaraz, M.J. Heme oxygenase-1 induction modulates microsomal prostaglandin E synthase-1 expression and prostaglandin E(2) production in osteoarthritic chondrocytes (2009), Biochem. Pharmacol., 77, 1806-1813.
Organisms: Homo sapiens
Natural substrates and products: Prostaglandin H2 -> Prostaglandin E2
Expression: down-regulated (0.01 mM cobalt protoporphyrin IX down-regulates mPGES-1 protein); up-regulated (100 units/ml interleukin-1beta induces the expression of COX-2 and mPGES-1 in osteoarthritic chondrocytes)
Source tissue: chondrocyte (osteoarthritic chondrocyte)
Names used: microsomal prostaglandin E synthase-1; mPGES-1

Mbalaviele, G.; Pauley, A.M.; Shaffer, A.F.; Zweifel, B.S.; Mathialagan, S.; Mnich, S.J.; Nemirovskiy, O.V.; Carter, J.; Gierse, J.K.; Wang, J.L.; Vazquez, M.L.; Moore, W.M.; Masferrer, J.L. Distinction of microsomal prostaglandin E synthase-1 (mPGES-1) inhibition from cyclooxygenase-2 inhibition in cells using a novel, selective mPGES-1 inhibitor (2010), Biochem. Pharmacol., 79, 1445-1454.
Organisms: Homo sapiens, Rattus norvegicus
Substrates and products: Prostaglandin H2 -> Prostaglandin E2 [Homo sapiens, Rattus norvegicus]
Inhibitors (-): indomethacin [Homo sapiens, Rattus norvegicus]; MK-886 [Homo sapiens, Rattus norvegicus]; PF-9184 (potent, competitive and reversible mPGES-1 inhibitor, i.e. N-(3',4'-dichlorobiphenyl-4-yl)-4-hydroxy-2H-1,2-benzothiazine-3-carboxamide 1,1-dioxide) [Homo sapiens]; PF-9184 (poor mPGES-1 inhibitor, i.e. N-(3',4'-dichlorobiphenyl-4-yl)-4-hydroxy-2H-1,2-benzothiazine-3-carboxamide 1,1-dioxide) [Rattus norvegicus]; SC-236 [Homo sapiens, Rattus norvegicus]
IC50: 0.0000165 mM for PF-9184 (recombinant enzyme, in 100 mM K3PO4 buffer at pH 6.2) [Homo sapiens]; 0.00108 mM for PF-9184 (in 100 mM K3PO4 buffer at pH 6.2) [Rattus norvegicus]
Function: physiological function (the enzyme is responsible for prostaglandin E2 synthesis in inflammation-associated pathologies) [Homo sapiens, Rattus norvegicus]
Localisation: microsome [Homo sapiens, Rattus norvegicus]
Cloning: expressed in Escherichia coli BL21(DE3) cells [Homo sapiens]
Names used: microsomal prostaglandin E synthase-1 [Homo sapiens, Rattus norvegicus]; mPGES-1 [Homo sapiens, Rattus norvegicus]

Li, Y.; Angelastro, M.; Shimshock, S.; Reiling, S.; Vaz, R.J. On the mechanism of microsomal prostaglandin E synthase type-2--a theoretical study of endoperoxide reaction with MeS- (2010), Bioorg. Med. Chem. Lett., 20, 338-340.
Organisms: Homo sapiens
Natural substrates and products: Prostaglandin H2 -> Prostaglandin E2
Localisation: microsome
Variants: R126A (the mutation of the enzyme abolishes its PGES activity to exhibit a novel glutathione-dependent reductase activity); R126Q (the mutation of the enzyme abolishes its PGES activity to exhibit a novel glutathione-dependent reductase activity)
Names used: microsomal prostaglandin E synthase type-2; mPGES-2

Ikeda-Matsuo, Y.; Hirayama, Y.; Ota, A.; Uematsu, S.; Akira, S.; Sasaki, Y. Microsomal prostaglandin E synthase-1 and cyclooxygenase-2 are both required for ischaemic excitotoxicity (2010), Br. J. Pharmacol., 159, 1174-1186.
Organisms: Mus musculus, Rattus norvegicus
Substrates and products: Prostaglandin H2 -> Prostaglandin E2 [Mus musculus, Rattus norvegicus]
Inhibitors (-): MK-886 (glutamate-induced PGE2 production is suppressed almost completely by MK-886 at a concentration of 0.003 mM or higher) [Mus musculus, Rattus norvegicus]
IC50: 0.0024 mM for MK-886 [Mus musculus, Rattus norvegicus]
Function: physiological function (microsomal prostaglandin E synthase-1 and cyclooxygenase-2 are co-induced by excess glutamate in ischaemic brain. mPGES-1 activity is required for cyclooxygenase-2 to cause neuronal damage in ischaemic injury) [Mus musculus, Rattus norvegicus]
Expression: up-regulated (1 mM glutamate up-regulates the expression of mPGES-1 to about 3fold that in the controls) [Mus musculus, Rattus norvegicus]
Localisation: microsome [Mus musculus, Rattus norvegicus]
Source tissue: hippocampus [Mus musculus, Rattus norvegicus]
Names used: microsomal prostaglandin E synthase-1 [Mus musculus, Rattus norvegicus]; mPGES-1 [Mus musculus, Rattus norvegicus]

Chaudhry, U.; Zhuang, H.; Dore, S. Microsomal prostaglandin E synthase-2: cellular distribution and expression in Alzheimers disease (2010), Exp. Neurol., 223, 359-365.
Organisms: Homo sapiens
Natural substrates and products: Prostaglandin H2 -> Prostaglandin E2
Expression: up-regulated (mPGES-2 immunoreactivity is particularly elevated in the pyramidal neurons of brains from three of five sporadic and four of five familial Alzheimer's disease patients compared with four of five age-matched control brains that showed minimal immunoreactivity)
Source tissue: brain (in brain mPGES-2 is detected in neurons, activated microglia, and endothelium, but not in resting microglia, astrocytes, or smooth muscle cells); microglia (mPGES-2 colocalizedswith microglia in activated (amoeboid-shaped) cells); middle frontal gyrus
Names used: microsomal prostaglandin E synthase-2; mPGES-2

Facemire, C.S.; Griffiths, R.; Audoly, L.P.; Koller, B.H.; Coffman, T.M. The impact of microsomal prostaglandin E synthase 1 on blood pressure is determined by genetic background (2010), Hypertension, 55, 531-538.
Organisms: Mus musculus
Substrates and products: Prostaglandin H2 -> Prostaglandin E2
Function: malfunction (baseline blood pressures are significantly higher in mPGES1-deficientanimals than wild type controls)
Localisation: microsome
Names used: microsomal prostaglandin E synthase 1; MPGES1

Takemiya, T.; Matsumura, K.; Sugiura, H.; Maehara, M.; Yasuda, S.; Uematsu, S.; Akira, S.; Yamagata, K. Endothelial microsomal prostaglandin E synthase-1 exacerbates neuronal loss induced by kainate (2010), J. Neurosci. Res., 88, 381-390.
Organisms: Mus musculus, Rattus norvegicus
Substrates and products: Prostaglandin H2 -> Prostaglandin E2 [Mus musculus, Rattus norvegicus]
Function: malfunction (mPGES-1-deficient mice exhibit significantly less neuronal loss induced by kainic acid) [Mus musculus]
Expression: up-regulated (microinjection of kainic acid induces mPGES-1 in venous endothelial cells but not in neurons or astrocytes) [Mus musculus, Rattus norvegicus]
Source tissue: brain [Mus musculus, Rattus norvegicus]; hippocampus [Mus musculus, Rattus norvegicus]; venous endothelial cell [Mus musculus, Rattus norvegicus]
Names used: microsomal prostaglandin E synthase-1 [Mus musculus, Rattus norvegicus]; mPGES-1 [Mus musculus, Rattus norvegicus]